# CSPG4
Organism: Homo sapiens
Protein name: Chondroitin sulfate proteoglycan 4

Ligands in cell-cell communication lists:
C1QA (Complement C1q subcomponent subunit A): listed by Baccin 2019 (via LIANA), CellTalkDB, Cellinker (via LIANA), EMBRACE (via LIANA), ICELLNET v2, LRdb, NicheNet v2, OmniPath ligrecextra, Ramilowski 2015, connectomeDB2020, iTALK; Innate immune: Complement; secreted ligand; literature supported; PMID 9013976
FGF1 (Fibroblast growth factor 1): listed by ConnectomeDB2025, ICELLNET v2, LIANA consensus, connectomeDB2020; secreted ligand; PMID 29812912
CD44 (CD44 antigen): listed by ICELLNET v2; PMID 29812912
FGF2 (Fibroblast growth factor 2): listed by ConnectomeDB2025; PMID 23124902
HSPG2 (Basement membrane-specific heparan sulfate proteoglycan core protein): listed by ConnectomeDB2025; PMID 29462330